Methyl Eugenol: Its Occurrence, Distribution, and Role in Nature, Especially in Relation to Insect Behavior and Pollination
Methyl Eugenol: Its Occurrence, Distribution, and Role in Nature, Especially in Relation to Insect Behavior and Pollination. Keng Hong Tan, et al. J Insect Sci. 2012;12:56. PMC3500151, F4

A possible biosynthetic pathway of methyl eugenol in an orchid flower of a bactrocerophilous Bulbophyllum species. PAL, phenylalanine ammonia lyase; CCR, cinnamoyl-CoA reductase; CAD, cinnamyl alcohol dehydrogenase; CFAT, coniferyl alcohol acyltransferase; EGS, eugenol synthase; EOMT, eugenol O-methyltransferase. High quality figures are available online.
